Reaction: Tryptophanyl-Tyrosyl-Tyrosine [side 1] = Tryptophanyl-Tyrosyl-Tyrosine [side 2]
Mass and charge balanced. Transport between compartments.
Compounds:
- Tryptophanyl-Tyrosyl-Tyrosine (MNXM744953; biggM:trptyrtyr), C29H30N4O6, charge 0, SMILES N[C@H](CC1=CNC2=C1C=CC=C2)C(=O)N[C@@H](CC1=CC=C(O)C=C1)C(=O)N[C@H](CC1=CC=C(O)C=C1)C(=O)O

The same reaction in each source database:
- BiGG: Tryptophanyl-Tyrosyl-Tyrosine [model boundary] = Tryptophanyl-Tyrosyl-Tyrosine [extracellular]

Names: Exchange of Trptyrtyr

Source identifiers: BiGG EX_trptyrtyr_e
MetaNetX MNXR157192
